TTC33: innate immunity interactions
Curated in InnateDB. Organism: Homo sapiens.

- TTC33 interacts with ELAVL1 (physical association; TTC33 rna). anti bait coimmunoprecipitation, epithelial cell, cervical cancer cell line, PMID 19322201
- ZRSR2 interacts with TTC33 (physical association). anti tag coimmunoprecipitation, epithelial cell, embryonic kidney cell line, PMID 26186194